Carbon Dioxide
Piaractus mesopotamicus, Comparative Toxicogenomics Database, MeSH D002245

Carbon Dioxide results in decreased activity of protein:
- CAT (PMID 22796211)

Interactions in context:
- Carbon Dioxide inhibits the reaction [Copper Sulfate results in decreased activity of CAT protein] (PMID 22796211)
- Copper Sulfate inhibits the reaction [Carbon Dioxide results in decreased activity of CAT protein] (PMID 22796211)

Effects on cell and tissue processes:
- Carbon Dioxide inhibits the reaction [Copper Sulfate results in increased lipid oxidation], in Liver (PMID 22796211)
- Carbon Dioxide results in decreased lipid oxidation, in Muscle Fibers, Slow-Twitch (PMID 22796211)
- Carbon Dioxide results in increased lipid oxidation, in Liver (PMID 22796211)
- Carbon Dioxide results in increased lipid oxidation, in Muscle Fibers, Fast-Twitch (PMID 22796211)
- Copper Sulfate inhibits the reaction [Carbon Dioxide results in increased lipid oxidation], in Liver (PMID 22796211)
- Carbon Dioxide inhibits the reaction [Copper Sulfate results in increased positive regulation of catalase activity], in Liver (PMID 22796211)
- Carbon Dioxide promotes the reaction [Copper Sulfate results in decreased positive regulation of catalase activity], in Muscle Fibers, Fast-Twitch (PMID 22796211)
- Carbon Dioxide results in decreased positive regulation of catalase activity, in Liver (PMID 22796211)
- Carbon Dioxide results in decreased positive regulation of catalase activity, in Muscle Fibers, Slow-Twitch (PMID 22796211)
- Carbon Dioxide results in decreased positive regulation of catalase activity, in Muscle Fibers, Fast-Twitch (PMID 22796211)
- Copper Sulfate inhibits the reaction [Carbon Dioxide results in increased positive regulation of catalase activity], in Liver (PMID 22796211)
- Copper Sulfate promotes the reaction [Carbon Dioxide results in decreased positive regulation of catalase activity], in Muscle Fibers, Fast-Twitch (PMID 22796211)
- Carbon Dioxide inhibits the reaction [Copper Sulfate results in decreased positive regulation of glutathione peroxidase activity], in Liver (PMID 22796211)
- Carbon Dioxide results in decreased positive regulation of glutathione peroxidase activity, in Liver (PMID 22796211)
- Carbon Dioxide results in decreased positive regulation of glutathione peroxidase activity, in Muscle Fibers, Fast-Twitch (PMID 22796211)
- Copper Sulfate inhibits the reaction [Carbon Dioxide results in decreased positive regulation of glutathione peroxidase activity], in Liver (PMID 22796211)
- Carbon Dioxide results in decreased positive regulation of superoxide dismutase activity, in Muscle Fibers, Slow-Twitch (PMID 22796211)
